Possible Homo sapiens genes, matched automatically to the figure's text: FGG, FGB, FGA

Caption: Common pathway of the coagulation cascade. Common pathway of the coagulation cascade, showing how fibrinogen (factor I) as a precursor of fibrin (Ia), contributes to the subsequent formation of a stable fibrin clot.
Paper: Fibrinogen production is enhanced in an in-vitro model of non-alcoholic fatty liver disease: an isolated risk factor for cardiovascular events?. Emily N. W. Yeung, et al. Lipids Health Dis. 2015;14:86. PMC4529985, F2
Pathway figure: Common pathway of the coagulation cascade
